Organism: Homo sapiens
Source: HGNC, mainclass

Members (3):
DACT1, DACT2, DACT3

Category: Dishevelled binding antagonist of beta catenin family